acuABC
Bacillus subtilis 168, DBTBS 4.1

Genes
Genes Synonyms Direction Genome position Function COG ID
acuA
+ 3040092..3040724

acuA-BAC acuA-STA  
acuB
+ 3040751..3041395 COG3448T
acuC
+ 3041392..3042555 COG0123BQ

Operon evidence: Genome analysis; downstream genes are on the opposite strand
Reference: Grundy FJ, et al. (1993)

Promoters

Binding factor Regulation Location Absolute position Binding seq.(cis-element) Experimental evidence
CcpA Negative -33:-20 3040018..3040031 TGAAAACGCTTTAT Grundy FJ, et al. (1994): DB SDM
SigA Promoter -49:+18 3040002..3040068 AAAATATAAACCATGTTGAAAACGCTTTATAATTTGGTATTCTTAAAGAAGGCATGTATTTTTGATA Grundy FJ, et al. (1994): PE

Terminator

Terminator sequence Absolute position Position from stop codon Free energy [kcal/mol] Downstream of
AAAAACGACCTTTACGAAGAGGTCGTTTTTGATTTTTTAA
     >>>>>>>>    <<<<<<<<
3042560..3042579
5..24
-11.4
acuC
